Reaction: NADH (MNXM10) + 2-oxaloglutaric acid (MNXM2929) = 2 H(+) (MNXM1) + NAD(+) (MNXM8) + (2R,3S)-homoisocitrate (MNXM984)
Mass and charge balanced.
Compounds:
- NADH (MNXM10; chebi:57945), C21H27N7O14P2, charge -2, SMILES NC(=O)C1=CN([C@@H]2O[C@H](COP(=O)([O-])OP(=O)([O-])OC[C@H]3O[C@@H](N4C=NC5=C4N=CN=C5N)[C@H](O)[C@@H]3O)[C@@H](O)[C@H]2O)C=CC1
- 2-oxaloglutaric acid (MNXM2929; chebi:7814), C7H8O7, charge 0, SMILES O=C(O)CCC(C(=O)O)C(=O)C(=O)O
- H(+) (MNXM1; mnx:PROTON), H, charge 1, SMILES [H+]
- NAD(+) (MNXM8; chebi:57540), C21H26N7O14P2, charge -1, SMILES NC(=O)C1=CC=C[N+]([C@@H]2O[C@H](COP(=O)([O-])OP(=O)([O-])OC[C@H]3O[C@@H](N4C=NC5=C4N=CN=C5N)[C@H](O)[C@@H]3O)[C@@H](O)[C@H]2O)=C1
- (2R,3S)-homoisocitrate (MNXM984; chebi:15404), C7H7O7, charge -3, SMILES O=C([O-])CC[C@H](C(=O)[O-])[C@@H](O)C(=O)[O-]

The same reaction in each source database:
- BiGG: H+ + Nicotinamide adenine dinucleotide - reduced + Oxaloglutarate C7H5O7 = Homoisocitrate C7H7O7 + Nicotinamide adenine dinucleotide
- KEGG: Homoisocitrate + NAD+ <=> Oxaloglutarate + NADH + H+
- ModelSEED: NAD + Homoisocitrate = NADH + H+ + Oxaloglutarate
- VMH: Nicotinamide adenine dinucleotide + Homoisocitrate (iMM904) => h + Nicotinamide adenine dinucleotide - reduced + Oxaloglutarate (iMM904)

Names: Homoisocitrate dehydrogenase; (1R,2S)-1-hydroxybutane-1,2,4-tricarboxylate:NAD+ oxidoreductase (decarboxylating); (1R,2S)-1-hydroxybutane-1,2,4-tricarboxylate:NAD+ oxidoreductase; R04862; homoisocitrate dehydrogenase; HICITDm; isocitrate--homoisocitrate dehydrogenase
EC numbers: 1.1.1.155 (Transferred entry: 1.1.1.87); 1.1.1.286 (isocitrate--homoisocitrate dehydrogenase); 1.1.1.87 (homoisocitrate dehydrogenase)
Source identifiers: BiGG HICITDm, KEGG R04862, ModelSEED rxn03324, ModelSEED rxn30393, VMH HICITD
MetaNetX MNXR100637
